BirA regulon
Marinomonas sp. MWYL1, RegPrecise 3

Biological process: Biotin biosynthesis
Effector: Biotin
Regulator family: BirA
Regulator locus tag: Mmwyl1_4292
Regulog: BirA - Oceanospirillales/Alteromonadales
Regulator type: Transcription factor
Regulation mode: repressor
Size: 7 genes in 2 operons
Method: comparative genomics reconstruction; positions are relative to the first gene's start codon

Regulated operons:
Operon COG1040-bioA
  Site: CTGTCAACA-(14)-GGTTTACAA at 15 (score 8.4)
  COG1040 (Mmwyl1_3458): Competence protein F homolog, phosphoribosyltransferase domain
  bioA (Mmwyl1_3459): Adenosylmethionine-8-amino-7-oxononanoate aminotransferase (EC 2.6.1.62)
Operon bioB-Mmwyl1_3456-bioH-bioC-bioD
  Site: TTGTAAACC-(14)-TGTTGACAG at -85 (score 8.4)
  bioB (Mmwyl1_3457): Biotin synthase (EC 2.8.1.6)
  Mmwyl1_3456: 8-amino-7-oxononanoate synthase (EC 2.3.1.47)
  bioH (Mmwyl1_3455): Biotin synthesis protein BioH
  bioC (Mmwyl1_3454): Biotin synthesis protein BioC
  bioD (Mmwyl1_3453): Dethiobiotin synthetase (EC 6.3.3.3)
